Relations of Homo sapiens MIR345 in Comparative Toxicogenomics Database, through Pathway Commons

MIR345 is affected by Resveratrol [PMID 22016468]; birabresib [PMID 30076183]; bisphenol A [PMID 31601247]; cadmium dichloride [PMID 35183672]; fulvestrant [PMID 31601247]; paracetamol [PMID 25092309, 27397436, 28545106]; progesterone [PMID 22950660]; toluene [PMID 28245982]; valproic acid [PMID 29154799].